Class: enzyme

Ligands:
Approved drug: conteltinib (inhibitor, inhibition; pIC50 7.7; human)
NVP-TAE 226 (inhibitor, inhibition; pIC50 8.3-8.7; human; PMID 17431114)
PF-562271 (inhibitor, inhibition; pIC50 7.9; human; PMID 18339875)
aloisine (inhibitor, inhibition; pKi 6.0; human; PMID 22289061)

Target: protein tyrosine kinase 2 beta
Family: Fak family
Genes: human PTK2B; mouse Ptk2b; rat Ptk2b